abieta-7,13-dien-18-ol hydroxylase
EC 1.14.14.145
Class: Oxidoreductases > Acting on paired donors, with incorporation or reduction of molecular oxygen > With reduced flavin or flavoprotein as one donor, and incorporation of one atom of oxygen into the other donor
Systematic name: abieta-7,13-dien-18-ol,[reduced NADPH---hemoprotein reductase]:oxygen oxidoreductase (18-hydroxylating)
Also called: CYP720B1; PtAO; abietadienol hydroxylase (ambiguous)

## Reaction
- abieta-7,13-dien-18-ol + 2 [reduced NADPH---hemoprotein reductase] + 2 O2 = abieta-7,13-dien-18-oate + 2 [oxidized NADPH---hemoprotein reductase] + 3 H2O (overall reaction)
- (1a) abieta-7,13-dien-18-ol + [reduced NADPH---hemoprotein reductase] + O2 = abieta-7,13-dien-18,18-diol + [oxidized NADPH---hemoprotein reductase] + H2O
- (1b) abieta-7,13-dien-18,18-diol = abieta-7,13-dien-18-al + H2O (spontaneous)
- (1c) abieta-7,13-dien-18-al + [reduced NADPH---hemoprotein reductase] + O2 = abieta-7,13-dien-18-oate + [oxidized NADPH---hemoprotein reductase] + H2O

## Reactions in KEGG
- Abietinol + [Reduced NADPH---hemoprotein reductase] + Oxygen <=> Abietal + [Oxidized NADPH---hemoprotein reductase] + 2 H2O (R06354)
- Abietinol + 2 [Reduced NADPH---hemoprotein reductase] + 2 Oxygen <=> Abietate + 2 [Oxidized NADPH---hemoprotein reductase] + 3 H2O (R12122)
- Abietinol + [Reduced NADPH---hemoprotein reductase] + Oxygen <=> Abieta-7,13-dien-18,18-diol + [Oxidized NADPH---hemoprotein reductase] + H2O (R10077)
- Abieta-7,13-dien-18,18-diol <=> Abietal + H2O (R10078)
- Abietal + [Reduced NADPH---hemoprotein reductase] + Oxygen <=> Abietate + [Oxidized NADPH---hemoprotein reductase] + H2O (R12123)

## Substrates
- abieta-7,13-dien-18-ol; [reduced NADPH---hemoprotein reductase]; O2; abieta-7,13-dien-18,18-diol; abieta-7,13-dien-18-al

## Products
- abieta-7,13-dien-18-oate; [oxidized NADPH---hemoprotein reductase]; H2O; abieta-7,13-dien-18,18-diol; abieta-7,13-dien-18-al

## Pathways
- Diterpenoid biosynthesis (map00904)
- Metabolic pathways (map01100)
- Biosynthesis of secondary metabolites (map01110)

## Comment
- A cytochrome P-450 (heme-thiolate) protein. This enzyme catalyses a step in the pathway of abietic acid biosynthesis. The activity has been demonstrated in cell-free stem extracts of Abies grandis (grand fir) and Pinus contorta (lodgepole pine) [1], and the gene encoding the enzyme has been identified in Pinus taeda (loblolly pine) [3]. The recombinant enzyme catalyses the oxidation of multiple diterpene alcohol and aldehydes, including levopimaradienol, isopimara-7,15-dienol, isopimara-7,15-dienal, dehydroabietadienol and dehydroabietadienal. It is not able to oxidize abietadiene.

## Orthologs
- abieta-7,13-dien-18-ol hydroxylase (CYP720B, PTAO, K14040)

## History
- EC 1.14.14.145 created 2009 as EC 1.14.13.109, modified 2012, transferred 2018 to EC 1.14.14.145

## References
- Funk C and Croteau R. Diterpenoid resin acid biosynthesis in conifers: characterization of two cytochrome P450-dependent monooxygenases and an aldehyde dehydrogenase involved in abietic acid biosynthesis. Arch Biochem Biophys 308:258-66 (1994) PMID:8311462
- Funk C et al. Regulation of Oleoresinosis in Grand Fir (Abies grandis) (Coordinate Induction of Monoterpene and Diterpene Cyclases and Two Cytochrome P450-Dependent Diterpenoid Hydroxylases by Stem Wounding). Plant Physiol 106:999-1005 (1994) PMID:12232380
- Ro DK et al. Loblolly pine abietadienol/abietadienal oxidase PtAO (CYP720B1) is a multifunctional, multisubstrate cytochrome P450 monooxygenase. Proc Natl Acad Sci U S A 102:8060-5 (2005) PMID:15911762
